Pathway: dopamine biosynthesis
Organism: Cavia porcellus (Guinea pig)

Class: Catecholamine biosynthesis

Sub-pathway: dopamine from L-tyrosine
Step 2 of 2: Aromatic-L-amino-acid decarboxylase, gene DDC, UniProt P22781, EC 4.1.1.28
  L-dopa + H(+) = dopamine + CO2 [RHEA:12272]
  5-hydroxy-L-tryptophan + H(+) = serotonin + CO2 [RHEA:18533]
  Cofactors: pyridoxal 5'-phosphate
  Function: Catalyzes the decarboxylation of L-3,4-dihydroxyphenylalanine (DOPA) to dopamine and L-5-hydroxytryptophan to serotonin.
  Evidence for the pathway: by similarity
